Pathway related to ATP synthesis and degradation
Shortage of Cellular ATP as a Cause of Diseases and Strategies to Enhance ATP. Todd A. Johnson, et al. Front Pharmacol. 2019;10:98. PMC6390775, F1

Pathway related to ATP synthesis and degradation. Adapted from with permission of the journal.
